SynGO synapse annotation of Itgb3
Organism: Mus musculus
Type: Gene Ontology causal activity model
Rationale: ITGB3 was localized in synapses of hippocampal neurons. ITGB3 was enriched in synaptic membrane fractions. 16/01/2018 Pim - Based on the known transmembrane topology of the protein, the "integral component of ... membrane" term was chosen.. Experimental description: Materials and Methods Hippocampal neuron culture, transfection Cultures of hippocampal neurons were prepared from embryonic day 15 (E15) to E16 mouse embryos. Biochemical assays Subcellular fractionation of adult mouse hippocampi was performed as previously described with modification.

Annotated activities:
1. activity of Itgb3 [PMID 16467530]
   occurs in: synaptic membrane (part of glutamatergic synapse (part of hippocampal formation)) [PMID 16467530]

Gene products: Itgb3